MNXR178496: RXN0-6493.c

Reaction: ATP + EVGS-MONOMER = ADP + MONOMER0-4184
Not balanced or not checked.
Compounds:
- ATP (MNXM3; chebi:30616), C10H12N5O13P3, charge -4, SMILES NC1=NC=NC2=C1N=CN2[C@@H]1O[C@H](COP(=O)([O-])OP(=O)([O-])OP(=O)([O-])[O-])[C@@H](O)[C@H]1O
- EVGS-MONOMER (MNXM511920; seedM:cpd29251)
- ADP (MNXM40333; chebi:456216), C10H12N5O10P2, charge -3, SMILES NC1=NC=NC2=C1N=CN2[C@@H]1O[C@H](COP(=O)([O-])OP(=O)([O-])[O-])[C@@H](O)[C@H]1O
- MONOMER0-4184 (MNXM570885; seedM:cpd29388)

The same reaction in each source database:
- ModelSEED rxn28758 (RXN0-6493.c): ATP + EVGS-MONOMER = ADP + MONOMER0-4184
